Epha2 (Eph receptor A2)
Mus musculus, PhosphoSitePlus regulatory sites

Protein type: EC 2.7.10.1; KINASE; Kinase, protein; Membrane protein, integral; Protein kinase, TK; Protein kinase, tyrosine (receptor)
UniProt: Q03145

Modified sites with a known effect (2):
- Y773 phosphorylation: EDDPEATyTTSGGKI | domain PK_Tyr_Ser-Thr | function: intracellular localization; phosphorylation | process: cell adhesion, induced; cytoskeletal reorganization | note: induces MLC phosphorylation | PMID 34537369
- S898 phosphorylation: RVSIRLPsTSGSEGV | process: carcinogenesis, induced; cell motility, induced | PMID 38233537
